Characteristics of the cancer stem cell niche and therapeutic strategies
Characteristics of the cancer stem cell niche and therapeutic strategies. Feng Ju, et al. Stem Cell Res Ther. 2022;13:233. PMC9166529, F4

Key signaling pathways and related targeted inhibitors in the CSC niche. Notch pathway: After twice cleavages by ADAM10/TACE and γ-secretase, respectively, Notch intracellular domain (NICD) is finally released. NICD could translocate into the nucleus and interact with the transcription complex, promoting Notch target gene expression. Wnt pathway: When Wnt proteins bind to the Frizzled family receptors, dishevelled protein (DVL) is activated. DVL would inactivate the multiprotein destruction complex (including APC, Axin, and GSK-3β), which could lead β-catenin to degradation. With the DVL activation, β-catenin starts to accumulate in the cytoplasm. Part of β-catenin enters the nucleus to interact with TCF/LEF and CBP, promoting the expression of target genes. Hedgehog pathway: Binding PTCH with Hh would translocate smoothened (SMO) to the cell membrane and activate it. The activated SMO could easily bind to the COS2/GLI/SUFU complex, then GLI releases from the complex, referred to as GLIa. GLIa activates the transcription of downstream target genes

Text mining of the figure suggests these Homo sapiens genes: DKK1, APC, GSK3B, CTNNB1, SMO, SUFU
